MRPL22 (Homo sapiens): relations recorded in Comparative Toxicogenomics Database
Pathway Commons computed the links between genes from records about chemicals. Many just mean that two genes share a chemical or a treatment in the cited papers.

MRPL22 has its expression controlled by INS [PMID 28628672].
MRPL22 has its state changed by AQP7 [PMID 11972053, 32406909]; AQP9 [PMID 11972053, 19341753, 32406909]; AS3MT [PMID 28537708, 32406909]; CTSL [PMID 23968587, 32406909]; GSTO1 [PMID 16930657, 32406909]; PNP [PMID 12928150, 19248796, 32406909]; SLCO1B1 [PMID 16479312, 32406909].
MRPL22 is affected by 2-methylcholine [PMID 21179406]; 3-isobutyl-1-methyl-7H-xanthine [PMID 28628672]; 4,4'-sulfonyldiphenol [PMID 31945527]; Bisphenol B [PMID 34186270]; CGP 52608 [PMID 28238834]; Lactic Acid [PMID 30851411]; N(alpha)-methyl-L-tryptophan [PMID 31054353]; Resveratrol [PMID 23557933]; arsenite(3-) [PMID 32406909]; bisphenol F [PMID 28628672, 34186270]; cylindrospermopsin [PMID 24921660]; dexamethasone [PMID 28628672]; dicrotophos [PMID 28302478]; hydrogen peroxide [PMID 20044591]; indometacin [PMID 28628672]; ivermectin [PMID 32959892]; methotrexate [PMID 16817978]; paracetamol [PMID 21420995, 25704631, 33387578]; quercitrin [PMID 25193878]; ribonucleotide; sodium arsenite [PMID 30528433].
MRPL22 is in a complex with G3BP1; RORA.